PRPF31: pathway-derived functional interactions
Reactome functional interaction network. Organism: Homo sapiens.

PRPF31 acts on [catalysis, shared input] ACIN1, BUD13, MFAP1, PNN, PQBP1, PRPF38A, RBMX2, RNPS1, SAP18, SNIP1, UBL5, WBP11, WBP4, ZMAT2.
PRPF31 is functionally linked, without direction, to [same complex, shared input] ALYREF, CDC40, CHERP, DDX39B, DDX42, DDX46, DDX5, DHX15, DHX9, FUS, GTF2F1, GTF2F2, HNRNPA1, HNRNPA2B1, HNRNPA3, HNRNPC, HNRNPD, HNRNPF, HNRNPH1, HNRNPH2, HNRNPK, HNRNPL, HNRNPM, HNRNPR, HNRNPU, IK, MTREX, NCBP1, NCBP2, PCBP1, PCBP2, PHF5A, POLR2A, POLR2B, POLR2C, POLR2D, POLR2E, POLR2F, POLR2G, POLR2H, POLR2I, POLR2J, POLR2K, POLR2L, PRP4K, PRPF40A, PTBP1, PUF60, RBM10, RBM17, RBM25, RBM39, RBM5, RBMX, SF3A1, SF3A2, SF3A3, SF3B1, SF3B2, SF3B3, SF3B4, SF3B5, SF3B6, SMNDC1, SMU1, SNRNP70, SNRPA, SNRPA1, SNRPB, SNRPB2, SNRPC, SNRPD1, SNRPD2, SNRPD3, SNRPE, SNRPF, SNRPG, SNRPN, SRRM1, SRRM2, SRRT, SRSF1, SRSF10, SRSF11, SRSF12, SRSF2, SRSF3, SRSF4, SRSF5, SRSF6, SRSF7, SRSF8, SRSF9, TCERG1, TRA2B, U2AF1, U2AF1L4, U2AF2, U2SURP, YBX1.
PRPF31 is functionally linked, without direction, to [same complex] DDX23, EFTUD2, LSM2, LSM3, LSM4, LSM5, LSM6, LSM7, LSM8, PPIH, PRPF3, PRPF4, PRPF6, PRPF8, RBM42, SART1, SNRNP200, SNRNP27, SNRNP40, SNU13, TXNL4A, USP39.
PRPF31 is functionally linked, without direction, to [shared input] CCAR1, DNAJC8, HTATSF1, PPP1R8, SUGP1.